Organism: Homo sapiens
Category: Metabolite Pathway / Metabolic

## Summary
Dipentamethylenethiuram disulfide is a drug that is not metabolized by the human body as determined by current research and biotransformer analysis. Dipentamethylenethiuram disulfide passes through the liver and is then excreted from the body mainly through the kidney.

## Proteins
Solute carrier organic anion transporter family member 1B1 (SLCO1B1, Q9Y6L6)

## Compounds and other labels in the diagram
Disulfide ; Liver

## References
PMID 29126136, PMID 10358072, PMID 10601278, PMID 10644574

Pathway: Dipentamethylenethiuram disulfide Drug Metabolism (SMP0130705, PW132373)